Reaction: H+ + NADPH + 2-Acetolactate <-> NADP+ + 2,3-Dihydroxy-3-methylbutanoate (SABIO-RK)

Escherichia coli: ketol-acid reductoisomerase (EC 1.1.1.86), ilvC (P05793). Source: Probing the mechanism of the bifunctional enzyme ketol-acid reductoisomerase by site-directed mutagenesis of the active site (PMID 15654896).
  - H+ + NADPH + 2-Acetolactate => 2,3-Dihydroxy-3-methylbutanoate + NADP+; cofactor Mg2+; rate law Michaelis-Menten; recombinant; pH 8, 37 °C; concentration(Mg2+) 0.01 M, kcat 2.231 ± 0.098 s^-1, Km(2-Acetolactate) 0.000247 ± 3.3e-05 M, kcat/Km(2-Acetolactate) 9020 ± 877 M^-1 s^-1, Vmax 3.75e-05 ± 1.65e-06 katal g^-1, concentration(NADPH) 0.00022 M
  - NADPH + 2-Acetolactate + H+ => NADP+ + 2,3-Dihydroxy-3-methylbutanoate; cofactor Mg2+
  - 2-Acetolactate + H+ + NADPH => NADP+ + 2,3-Dihydroxy-3-methylbutanoate; cofactor Mg2+
  - 2-Acetolactate + NADPH + H+ => NADP+ + 2,3-Dihydroxy-3-methylbutanoate; cofactor Mg2+
  - NADPH + H+ + 2-Acetolactate => NADP+ + 2,3-Dihydroxy-3-methylbutanoate; cofactor Mg2+
  - NADPH + 2-Acetolactate + H+ => 2,3-Dihydroxy-3-methylbutanoate + NADP+; cofactor Mg2+
  - H+ + 2-Acetolactate + NADPH => NADP+ + 2,3-Dihydroxy-3-methylbutanoate; cofactor Mg2+
  - NADPH + H+ + 2-Acetolactate => 2,3-Dihydroxy-3-methylbutanoate + NADP+; cofactor Mg2+; rate law Michaelis-Menten; recombinant; pH 8, 37 °C; Km(Mg2+) 0.000831 ± 8.1e-05 M, concentration(NADPH) 0.00022 M, concentration(2-Acetolactate) 0.002 M
  - H+ + NADPH + 2-Acetolactate => NADP+ + 2,3-Dihydroxy-3-methylbutanoate; cofactor Mg2+
  - H+ + 2-Acetolactate + NADPH => 2,3-Dihydroxy-3-methylbutanoate + NADP+; cofactor Mg2+
  - NADPH + H+ + 2-Acetolactate => 2,3-Dihydroxy-3-methylbutanoate + NADP+; cofactor Mg2+
  - 2-Acetolactate + NADPH + H+ => 2,3-Dihydroxy-3-methylbutanoate + NADP+; cofactor Mg2+
  - H+ + NADPH + 2-Acetolactate => 2,3-Dihydroxy-3-methylbutanoate + NADP+; cofactor Mg2+
  - 2-Acetolactate + NADPH + H+ => NADP+ + 2,3-Dihydroxy-3-methylbutanoate; cofactor Mg2+; rate law Michaelis-Menten; recombinant; pH 8, 37 °C; concentration(Mg2+) 0.01 M, Km(NADPH) 2.53e-06 ± 3e-07 M, concentration(2-Acetolactate) 0.002 M
Escherichia coli: ketol-acid reductoisomerase (EC 1.1.1.86), ilvC (P05793). Source: Engineered ketol-acid reductoisomerase and alcohol dehydrogenase enable anaerobic 2-methylpropan-1-ol production at theoretical yield in Escherichia coli (PMID 21515217).
  - 2-Acetolactate + NADPH + H+ => 2,3-Dihydroxy-3-methylbutanoate + NADP+; cofactor Mg2+; rate law Michaelis-Menten; recombinant; pH 7; concentration(NADPH) 0.0002 M, Km(NADPH) 4e-05 M, concentration(2-Acetolactate) 0.01 M, kcat/Km(NADPH) 8.73e+04 M^-1 s^-1, concentration(Mg2+) 0.01 M, specific enz. activity 1.667e-05 katal g^-1, kcat 3.6 s^-1
  - H+ + 2-Acetolactate + NADPH => NADP+ + 2,3-Dihydroxy-3-methylbutanoate; cofactor Mg2+
  - NADPH + H+ + 2-Acetolactate => NADP+ + 2,3-Dihydroxy-3-methylbutanoate; cofactor Mg2+
  - 2-Acetolactate + H+ + NADPH => 2,3-Dihydroxy-3-methylbutanoate + NADP+; cofactor Mg2+
  - 2-Acetolactate + H+ + NADPH => NADP+ + 2,3-Dihydroxy-3-methylbutanoate; cofactor Mg2+
  - H+ + NADPH + 2-Acetolactate => NADP+ + 2,3-Dihydroxy-3-methylbutanoate; cofactor Mg2+
  - H+ + NADPH + 2-Acetolactate => 2,3-Dihydroxy-3-methylbutanoate + NADP+; cofactor Mg2+
Escherichia coli: ketol-acid reductoisomerase (EC 1.1.1.86), ilvC (P05793). Source: Reversal of the nucleotide specificity of ketol acid reductoisomerase by site-directed mutagenesis identifies the NADPH binding site (PMID 9015391).
  - NADP+ + 2,3-Dihydroxy-3-methylbutanoate => NADPH + 2-Acetolactate + H+; cofactor Mg2+; recombinant; pH 8, 22 °C; kcat 0.05167 s^-1, Ki(NADPH) 1.2e-06 M, Km(NADP+) 4.2e-06 M, kcat/Km(NADP+) 1.233e+04 M^-1 s^-1, concentration(Mg2+) 0.004 M, concentration(2,3-Dihydroxy-3-methylbutanoate) 0.001 M
  - NADP+ + 2,3-Dihydroxy-3-methylbutanoate => 2-Acetolactate + H+ + NADPH; cofactor Mg2+
  - NADP+ + 2,3-Dihydroxy-3-methylbutanoate => NADPH + H+ + 2-Acetolactate; cofactor Mg2+
  - NADP+ + 2,3-Dihydroxy-3-methylbutanoate => H+ + NADPH + 2-Acetolactate; cofactor Mg2+
  - 2,3-Dihydroxy-3-methylbutanoate + NADP+ => NADPH + H+ + 2-Acetolactate; cofactor Mg2+
  - NADPH + H+ + 2-Acetolactate => 2,3-Dihydroxy-3-methylbutanoate + NADP+; cofactor Mg2+; recombinant; pH 8, 22 °C; concentration(2-Acetolactate) 0.001 M, concentration(Mg2+) 0.004 M, kcat 0.12 s^-1, Km(NADPH) 7.3e-06 M, kcat/Km(NADPH) 1.65e+04 M^-1 s^-1
  - H+ + NADPH + 2-Acetolactate => 2,3-Dihydroxy-3-methylbutanoate + NADP+; cofactor Mg2+
  - NADPH + H+ + 2-Acetolactate => NADP+ + 2,3-Dihydroxy-3-methylbutanoate; cofactor Mg2+
  - H+ + NADPH + 2-Acetolactate => NADP+ + 2,3-Dihydroxy-3-methylbutanoate; cofactor Mg2+
  - NADPH + H+ + 2-Acetolactate => 2,3-Dihydroxy-3-methylbutanoate + NADP+; cofactor Mg2+
  - 2-Acetolactate + NADPH + H+ => 2,3-Dihydroxy-3-methylbutanoate + NADP+; cofactor Mg2+
  - NADPH + 2-Acetolactate + H+ => 2,3-Dihydroxy-3-methylbutanoate + NADP+; cofactor Mg2+
  - 2-Acetolactate + H+ + NADPH => 2,3-Dihydroxy-3-methylbutanoate + NADP+; cofactor Mg2+